il12a (ZFIN:ZDB-GENE-060724-1)
Organism: Danio rerio
Type: Gene Ontology causal activity model

Annotated activities:
- il12a acts causally upstream of or within response to exogenous dsRNA [direct assay: PMID 19201835]
- il12a acts causally upstream of or within response to molecule of bacterial origin [direct assay: PMID 19201835]
- il12a acts causally upstream of or within response to lipopolysaccharide [direct assay: PMID 19201835]